n-pentane (cpd25626) in ModelSEED biochemistry

formula C5H12, charge 0, mass 72.0; SMILES CCCCC; InChIKey OFBQJSOFQDEBGM-UHFFFAOYSA-N

Synonyms: pentane

MetaCyc CPD-9285

Consumed in:
- NADH + O2 + H+ + n-pentane => H2O + NAD + (2R)-2-pentanol (rxn42079, EC 1.14.18.3)
- NADH + O2 + H+ + n-pentane => H2O + NAD + 1-Pentanol (rxn47524)
- O2 + n-pentane + ETR-Quinols <=> H2O + ETR-Quinones + (2R)-2-pentanol (rxn60250)